SynGO synapse annotation of Dlg5
Organism: Mus musculus
Type: Gene Ontology causal activity model
Rationale: Fig.4: "DLG5 regulates dendritic spine density in layer V cortical pyramidal neurons in vivo" - "Dlg5LP/LP layer V pyramidal neurons exhibit a 38% and 44% reduction in dendritic spine density along oblique branches of primary apical dendrites and basal dendrites, respectively (Fig. 4A-C)." Fig.5: "DLG5 regulates dendritic spine density cell autonomously" - " At P21, layer V cortical neurons electroporated with Dlg5 shRNA show a 25% reduction in dendritic spine density compared with neurons electroporated with the GFP control (Fig. 5M-O)." Note: Dlg5 seems to influence spine formation via directing localization of β-catenin and N-cadherin: "On a molecular level, DLG5 regulates synaptogenesis by controlling the subcellular localization of β-catenin and N-cadherin". Experimental description: - " Dlg5null/null mice."
Gene products: Dlg5

Annotated activities:
1. activity of Dlg5 [PMID 25232112]
   part of: postsynapse organization (occurs in glutamatergic synapse (part of neocortex)) [PMID 25232112]